Chorismate biosynthesis in Escherichia coli O81 (strain ED1a)

Class: Metabolic intermediate biosynthesis

Sub-pathway: chorismate from D-erythrose 4-phosphate and phosphoenolpyruvate
Step 2 of 7: 3-dehydroquinate synthase, gene aroB (ECED1_4047), UniProt B7N1G6, EC 4.2.3.4
  7-phospho-2-dehydro-3-deoxy-D-arabino-heptonate = 3-dehydroquinate + phosphate [RHEA:21968]
  Cofactors: Co(2+), Zn(2+), NAD(+)
  Location: Cytoplasm
  Function: Catalyzes the conversion of 3-deoxy-D-arabino-heptulosonate 7-phosphate (DAHP) to dehydroquinate (DHQ).
  Evidence for the pathway: by sequence model
Step 3 of 7: 3-dehydroquinate dehydratase, gene aroD (ECED1_1892), UniProt B7MVG9, EC 4.2.1.10
  3-dehydroquinate = 3-dehydroshikimate + H2O [RHEA:21096]
  Function: Involved in the third step of the chorismate pathway, which leads to the biosynthesis of aromatic amino acids. Catalyzes the cis-dehydration of 3-dehydroquinate (DHQ) and introduces the first double bond of the aromatic ring to yield 3-dehydroshikimate.
  Evidence for the pathway: by sequence model
Step 4 of 7: Shikimate dehydrogenase (NADP(+)), gene aroE (ECED1_3945), UniProt B7N0S2, EC 1.1.1.25
  shikimate + NADP(+) = 3-dehydroshikimate + NADPH + H(+) [RHEA:17737]
  Evidence for the pathway: by sequence model
Step 4 of 7: Quinate/shikimate dehydrogenase, gene ydiB (ECED1_1891), UniProt B7MVG8, EC 1.1.1.282
  L-quinate + NAD(+) = 3-dehydroquinate + NADH + H(+) [RHEA:22364]
  L-quinate + NADP(+) = 3-dehydroquinate + NADPH + H(+) [RHEA:18425]
  shikimate + NADP(+) = 3-dehydroshikimate + NADPH + H(+) [RHEA:17737]
  shikimate + NAD(+) = 3-dehydroshikimate + NADH + H(+) [RHEA:17741]
  Function: The actual biological function of YdiB remains unclear, nor is it known whether 3-dehydroshikimate or quinate represents the natural substrate. Catalyzes the reversible NAD-dependent reduction of both 3-dehydroshikimate (DHSA) and 3-dehydroquinate to yield shikimate (SA) and quinate, respectively. It can use both NAD or NADP for catalysis, however it has higher catalytic efficiency with NAD.
  Evidence for the pathway: by sequence model
Step 5 of 7: Shikimate kinase 2, gene aroL (ECED1_0411), UniProt B7MPE9, EC 2.7.1.71
  shikimate + ATP = 3-phosphoshikimate + ADP + H(+) [RHEA:13121]
  Cofactors: Mg(2+)
  Location: Cytoplasm
  Function: Catalyzes the specific phosphorylation of the 3-hydroxyl group of shikimic acid using ATP as a cosubstrate.
  Evidence for the pathway: by sequence model
Step 6 of 7: 3-phosphoshikimate 1-carboxyvinyltransferase, gene aroA (ECED1_0935), UniProt B7MS23, EC 2.5.1.19
  3-phosphoshikimate + phosphoenolpyruvate => 5-O-(1-carboxyvinyl)-3-phosphoshikimate + phosphate [RHEA:21256]
  Location: Cytoplasm
  Function: Catalyzes the transfer of the enolpyruvyl moiety of phosphoenolpyruvate (PEP) to the 5-hydroxyl of shikimate-3-phosphate (S3P) to produce enolpyruvyl shikimate-3-phosphate and inorganic phosphate.
  Evidence for the pathway: by sequence model
Step 7 of 7: Chorismate synthase, gene aroC (ECED1_2793), UniProt B7MY06, EC 4.2.3.5
  5-O-(1-carboxyvinyl)-3-phosphoshikimate = chorismate + phosphate [RHEA:21020]
  Cofactors: FMNH2
  Evidence for the pathway: by sequence model
